Lithium
organism not stated, Comparative Toxicogenomics Database, MeSH D008094

Lithium results in decreased activity of protein:
- ADCY5 (PMID 19922557)
- GSK3B (PMID 14534419)

Lithium results in decreased expression of protein:
- AQP2, AQP3 (PMID 15687245)

Interactions in context:
- Magnesium inhibits the reaction [Lithium results in decreased activity of ADCY5 protein] (PMID 19922557)
- Lithium inhibits the reaction [Colchicine results in increased expression of and results in increased cleavage of CDK5 protein] (PMID 15979805)
- Lithium inhibits the reaction [Colchicine affects the phosphorylation of and results in increased activity of GSK3B protein] (PMID 15979805)

Effects on cell and tissue processes:
- Lithium inhibits the reaction [APP protein alternative form results in increased cell death], in PC12 Cells (PMID 10762662)
- Lithium inhibits the reaction [APP protein alternative form results in increased cell death], in Cerebellum, Neurons, Cells, Cultured (PMID 10762662)
- Lithium inhibits the reaction [Digoxin promotes the reaction [TAC1 protein results in increased histamine secretion mediated by immunoglobulin]], in Peritoneum, Mast Cells, Cells, Cultured (PMID 7682972)
- Lithium inhibits the reaction [Ouabain promotes the reaction [TAC1 protein results in increased histamine secretion mediated by immunoglobulin]], in Peritoneum, Mast Cells, Cells, Cultured (PMID 7682972)
